(2R, 3S)-2-(((4-(2-butynyloxy)phenyl)sulfonyl)amino)-N,3-dihydroxybutanamide
organism not stated, Comparative Toxicogenomics Database, MeSH C499807

(2R, 3S)-2-(((4-(2-butynyloxy)phenyl)sulfonyl)amino)-N,3-dihydroxybutanamide results in decreased activity of protein:
- ADAM17 (PMID 19875451)
